Pathway figure: Regulation of Exercise-Induced Autophagy in Skeletal Muscle
Paper: Regulation of Exercise-Induced Autophagy in Skeletal Muscle. Altea Rocchi, et al. Curr Pathobiol Rep. 2017 Jun;5(2):177-186. PMC5646231, F1
Candidate Homo sapiens genes, from OCR of the figure and alias matching: BNIP3, FUNDC1, MTOR, ULK1, ULK2, PINK1
Candidate Mus musculus genes, from OCR of the figure and alias matching: Bnip3, Fundc1, Mtor, Ulk1, Ulk2, Pink1

Caption: A. Schematic representation of the non-selective autophagy pathway. After the nucleation and elongation step, the mature autophagosome containing a portion of cytoplasm fuses with the lysosome, in which cellular contents are degraded. B. Schematic representation of mitophagy, in which the autophagy machinery selectively recognizes either cytosolic receptors (such as p62 recruited by the PINK1/Parkin pathway) that bind to ubiquitinated mitochondria, or mitochondrial outer-membrane receptor proteins, such as BNIP3 and FUNC1. Mitochondria are then degraded in the autolysosome. C. Major upstream signaling pathways that induce autophagy and mitophagy during exercise. Activation of AMPK stimulates autophagy by inhibiting mTOR and inducing the ULK1/2 kinase. AMPK also promotes the expression of the FoxO3 transcription factor, which upregulates multiple autophagy genes at the transcriptional level. Unknown circulating factors may as well contribute to autophagy induction after exercise.
